A biosynthetic gene cluster
Organism: Pseudomonas sp. Q71576 (NCBI taxon 1231908)
Biosynthetic class: NRPS, Type I (release by macrolactamization); PKS, Type I
Locus: JQ045344.1
Annotation: completeness complete, quality questionable.

Genes, in cluster order
- AFR69327.1 (471 aa, + strand): putative protease PrtA
- spiR (AFR69329.1; 290 aa, + strand): lysR family transcriptional activator SpiR. predicted role: regulatory
- spiN (AFR69330.1; 82 aa, + strand): putative type II peptidyl carrier protein (PCP) SpiN
- spiA (AFR69331.1; 1674 aa, + strand): nonribosomal peptide synthetase SpiA. predicted role: biosynthetic; domain order CAL_domain - PP-binding - Heterocyclization - AMP-binding - PKS_PP
- spiB (AFR69332.1; 1561 aa, + strand): polyketide synthase SpiB. predicted role: biosynthetic, additional; domain order PKS_KS(Hybrid-KS) - PKS_DHt - PKS_DH - PKS_KR - PKS_PP
- spiC1 (AFR69333.1; 1175 aa, + strand): polyketide synthase SpiC1. predicted role: biosynthetic, additional; domain order PKS_KS(Hybrid-KS) - PKS_DHt - PKS_KR - PKS_PP
- spiDE1 (AFR69334.1; 4081 aa, + strand): nonribosomal peptide synthetase SpiDE1. predicted role: biosynthetic; domain order Condensation_LCL - AMP-binding - PCP - Epimerization - TIGR01720 - Condensation_DCL - AMP-binding - PCP - Epimerization - TIGR01720 - Condensation_DCL - AMP-binding - PCP
- spiC2 (AFR69335.1; 1522 aa, + strand): polyketide synthase SpiC2. predicted role: biosynthetic, additional; domain order PKS_KS(Hybrid-KS) - PKS_KR - PCP - Epimerization
- spiF (AFR69328.1; 391 aa, + strand): acyl CoA dehydrogenase SpiF. predicted role: biosynthetic, additional; domains Acyl-CoA_dh_N, Acyl-CoA_dh_M, Acyl-CoA_dh_1
- spiG (AFR69336.1; 322 aa, + strand): phosphotransfearse SpiG. predicted role: biosynthetic, additional; domains APH
- spiE2 (AFR69337.1; 739 aa, + strand): nonribosomal peptide synthetase SpiE2. predicted role: biosynthetic, additional; domain order Condensation_DCL - PP-binding - Thioesterase
- spiH (AFR69338.1; 301 aa, + strand): FAD-dependent disulfide oxidoreductase SpiH. predicted role: biosynthetic, additional; domains Pyr_redox_2
- spiI (AFR69339.1; 301 aa, + strand): esterase/lipase SpiI. predicted role: biosynthetic, additional
- spiJ (AFR69340.1; 283 aa, + strand): type II thioesterase SpiJ. predicted role: biosynthetic, additional; domain order Thioesterase
- spiP (AFR69341.1; 380 aa, + strand): malonyl CoA acyl transferase (MCAT) SpiP. predicted role: biosynthetic, additional; domain order PKS_AT
- AFR69342.1 (334 aa, + strand): luxR family transcriptional regulator

Assembly line
Modules named Unk have no recorded position, so they may be out of order or listed twice.
Module Unk01 on spiDE1 (NRPS type1): adenylation selecting alanine
Module Unk02 on spiDE1 (NRPS type1): adenylation selecting cysteine
Module Unk03 on spiDE1 (NRPS type1): adenylation selecting isoleucine, valine

References: PMID 24973954

This cluster makes spiruchostatin A (MIBiG BGC0001045).

Compounds
- spiruchostatin A: C20H31N3O6S2, 473.1654 Da; SMILES [H][C@]12CSSCC\C=C\C(CC(=O)N[C@H](C)C(=O)N1)OC(=O)CC(O)C(NC2=O)C(C)C; bioactivity: antifungal, cytotoxic, inhibitor; database ids npatlas:NPA07276, pubchem:60209141